Amaranth Dye
Rattus norvegicus, Comparative Toxicogenomics Database, MeSH D000548

Interactions in context:
- [ponceau 4R co-treated with Allura Red AC Dye co-treated with 6-hydroxy-5-((p- sulfophenyl)azo)-2-naphthalenesulfonic acid disodium salt co-treated with Tartrazine co-treated with Amaranth Dye co-treated with brilliant blue co-treated with Indigo Carmine co-treated with Erythrosine co-treated with azo rubin S] results in decreased expression of CHRNA4 protein (PMID 23429044)
- [ponceau 4R co-treated with Allura Red AC Dye co-treated with 6-hydroxy-5-((p- sulfophenyl)azo)-2-naphthalenesulfonic acid disodium salt co-treated with Tartrazine co-treated with Amaranth Dye co-treated with brilliant blue co-treated with Indigo Carmine co-treated with Erythrosine co-treated with azo rubin S] results in increased expression of CHRNB2 protein (PMID 23429044)
- [Erythrosine co-treated with ponceau 4R co-treated with Allura Red AC Dye co-treated with 6-hydroxy-5-((p- sulfophenyl)azo)-2-naphthalenesulfonic acid disodium salt co-treated with Tartrazine co-treated with Amaranth Dye co-treated with brilliant blue co-treated with azo rubin S co-treated with Indigo Carmine] affects the expression of CYP1A1 protein (PMID 27852938)
- [Erythrosine co-treated with ponceau 4R co-treated with Allura Red AC Dye co-treated with 6-hydroxy-5-((p- sulfophenyl)azo)-2-naphthalenesulfonic acid disodium salt co-treated with Tartrazine co-treated with Amaranth Dye co-treated with brilliant blue co-treated with azo rubin S co-treated with Indigo Carmine] results in decreased expression of GRIN2A protein (PMID 31679476)
- [ponceau 4R co-treated with Allura Red AC Dye co-treated with 6-hydroxy-5-((p- sulfophenyl)azo)-2-naphthalenesulfonic acid disodium salt co-treated with Tartrazine co-treated with Amaranth Dye co-treated with brilliant blue co-treated with Indigo Carmine co-treated with Erythrosine co-treated with azo rubin S] results in decreased expression of GRIN2A protein (PMID 23429044)
- [ponceau 4R co-treated with Allura Red AC Dye co-treated with 6-hydroxy-5-((p- sulfophenyl)azo)-2-naphthalenesulfonic acid disodium salt co-treated with Tartrazine co-treated with Amaranth Dye co-treated with brilliant blue co-treated with Indigo Carmine co-treated with Erythrosine co-treated with azo rubin S] results in increased expression of GRIN2A protein (PMID 23429044)
- [Erythrosine co-treated with ponceau 4R co-treated with Allura Red AC Dye co-treated with 6-hydroxy-5-((p- sulfophenyl)azo)-2-naphthalenesulfonic acid disodium salt co-treated with Tartrazine co-treated with Amaranth Dye co-treated with brilliant blue co-treated with azo rubin S co-treated with Indigo Carmine] results in decreased expression of GRIN2B protein (PMID 31679476)
- [Erythrosine co-treated with ponceau 4R co-treated with Allura Red AC Dye co-treated with 6-hydroxy-5-((p- sulfophenyl)azo)-2-naphthalenesulfonic acid disodium salt co-treated with Tartrazine co-treated with Amaranth Dye co-treated with brilliant blue co-treated with azo rubin S co-treated with Indigo Carmine] results in decreased expression of GSTA1 protein (PMID 27852938)
- [Erythrosine co-treated with ponceau 4R co-treated with Allura Red AC Dye co-treated with 6-hydroxy-5-((p- sulfophenyl)azo)-2-naphthalenesulfonic acid disodium salt co-treated with Tartrazine co-treated with Amaranth Dye co-treated with brilliant blue co-treated with azo rubin S co-treated with Indigo Carmine] results in increased expression of GSTM1 protein (PMID 27852938)
- [Erythrosine co-treated with ponceau 4R co-treated with Allura Red AC Dye co-treated with 6-hydroxy-5-((p- sulfophenyl)azo)-2-naphthalenesulfonic acid disodium salt co-treated with Tartrazine co-treated with Amaranth Dye co-treated with brilliant blue co-treated with azo rubin S co-treated with Indigo Carmine] results in decreased expression of GSTT1 protein (PMID 27852938)
- [Erythrosine co-treated with ponceau 4R co-treated with Allura Red AC Dye co-treated with 6-hydroxy-5-((p- sulfophenyl)azo)-2-naphthalenesulfonic acid disodium salt co-treated with Tartrazine co-treated with Amaranth Dye co-treated with brilliant blue co-treated with azo rubin S co-treated with Indigo Carmine] results in increased expression of MKI67 protein (PMID 24941295)
- [Erythrosine co-treated with ponceau 4R co-treated with Allura Red AC Dye co-treated with 6-hydroxy-5-((p- sulfophenyl)azo)-2-naphthalenesulfonic acid disodium salt co-treated with Tartrazine co-treated with Amaranth Dye co-treated with brilliant blue co-treated with azo rubin S co-treated with Indigo Carmine] results in decreased expression of VIL1 protein (PMID 24941295)

Effects on cell and tissue processes:
- Amaranth Dye results in decreased basophil homeostasis, in Blood (PMID 20332010)
- [brilliant blue co-treated with Indigo Carmine co-treated with Amaranth Dye co-treated with Erythrosine co-treated with Tartrazine co-treated with 6-hydroxy-5-((p- sulfophenyl)azo)-2-naphthalenesulfonic acid disodium salt] results in decreased choline transport, in Brain (PMID 39341)
- [Erythrosine co-treated with ponceau 4R co-treated with Allura Red AC Dye co-treated with 6-hydroxy-5-((p- sulfophenyl)azo)-2-naphthalenesulfonic acid disodium salt co-treated with Tartrazine co-treated with Amaranth Dye co-treated with brilliant blue co-treated with azo rubin S co-treated with Indigo Carmine] affects cilium organization, in Larynx, Trachea (PMID 24941295)
- [brilliant blue co-treated with Indigo Carmine co-treated with Amaranth Dye co-treated with Erythrosine co-treated with Tartrazine co-treated with 6-hydroxy-5-((p- sulfophenyl)azo)-2-naphthalenesulfonic acid disodium salt] results in decreased gamma-aminobutyric acid import, in Brain (PMID 39341)
- [brilliant blue co-treated with Indigo Carmine co-treated with Amaranth Dye co-treated with Erythrosine co-treated with Tartrazine co-treated with 6-hydroxy-5-((p- sulfophenyl)azo)-2-naphthalenesulfonic acid disodium salt] results in decreased glycine transport, in Brain (PMID 39341)
- [brilliant blue co-treated with Indigo Carmine co-treated with Amaranth Dye co-treated with Erythrosine co-treated with Tartrazine co-treated with 6-hydroxy-5-((p- sulfophenyl)azo)-2-naphthalenesulfonic acid disodium salt] results in decreased L-glutamate import, in Brain (PMID 39341)
- [Erythrosine co-treated with ponceau 4R co-treated with Allura Red AC Dye co-treated with 6-hydroxy-5-((p- sulfophenyl)azo)-2-naphthalenesulfonic acid disodium salt co-treated with Tartrazine co-treated with Amaranth Dye co-treated with brilliant blue co-treated with azo rubin S co-treated with Indigo Carmine] affects locomotion involved in locomotory behavior (PMID 22323474)
- Amaranth Dye results in decreased monocyte proliferation, in Blood (PMID 20332010)
- [brilliant blue co-treated with Indigo Carmine co-treated with Amaranth Dye co-treated with Erythrosine co-treated with Tartrazine co-treated with 6-hydroxy-5-((p- sulfophenyl)azo)-2-naphthalenesulfonic acid disodium salt] results in increased negative regulation of norepinephrine uptake, in Brain (PMID 39341)
- [brilliant blue co-treated with Indigo Carmine co-treated with Amaranth Dye co-treated with Erythrosine co-treated with Tartrazine co-treated with 6-hydroxy-5-((p- sulfophenyl)azo)-2-naphthalenesulfonic acid disodium salt] results in increased negative regulation of serotonin uptake, in Brain (PMID 39341)
- Amaranth Dye results in increased negative regulation of type IV hypersensitivity, in Blood (PMID 20332010)
- Amaranth Dye results in decreased neutrophil homeostasis, in Blood (PMID 20332010)
- Amaranth Dye results in increased positive regulation of lymphocyte proliferation, in Blood (PMID 20332010)
- Amaranth Dye results in increased positive regulation of mononuclear cell proliferation, in Blood (PMID 20332010)
- [brilliant blue co-treated with Indigo Carmine co-treated with Amaranth Dye co-treated with Erythrosine co-treated with Tartrazine co-treated with 6-hydroxy-5-((p- sulfophenyl)azo)-2-naphthalenesulfonic acid disodium salt] results in decreased taurine transport, in Brain (PMID 39341)
